SynGO synapse annotation of Calm1
GO-CAM causal activity model. Organism: Mus musculus.
Rationale: Experiments use bioassays of endocytosis following stimulated exocytosis in calyx of held and hippocampal synapses in face of a Calmodulin 2 selective knockdown. The summed data supports a role for CaM2 in the efficient recycling of synaptic vesicles and in promoting access to the readily releasable pool. There are clear effects in face of Calmodulin 2 knockout despite evidencing residual levels of calmodulin accounted for by Calmodulin 1 and 3 expression (See Figure 6B and 7A and 7B). Based on the presynaptic expression of calmodulins from the Calm1 gene and the identical protein sequences generated from Calm1-3, this annotation infers that Calm1 has a similar presynaptic function as Calm2.. Experimental description: CaM2-/- mice were generated by us, as described in detail in the legends to Figures 1A and 6A. Knock-out mice of either sex were obtained by heterozygous and homozygous breeding using standard mouse husbandry procedures.
Gene products: Calm1

Annotated activities:
1. activity of Calm1 [author statement without traceable support, cell-based assay, electron microscopy, genetically encoded fluorescent electrophysiology assay, knockout, over expression analysis, patch-clamp recording: PMID 31628181]
   part of: presynaptic endocytosis (occurs in calyx of Held) [PMID 31628181]